Neurod1 (MGI:MGI:1339708)
GO-CAM causal activity model. Organism: Mus musculus.

Annotated activities:
- Neurod1 has DNA binding [direct assay: PMID 12368292]
- Neurod1 acts causally upstream of or within pancreatic PP cell fate commitment (occurs in pancreas; results in commitment to PP cell) [genetic interaction: PMID 17988662]
- Neurod1 acts causally upstream of or within anterior/posterior pattern specification (occurs in cerebellum) [mutant phenotype: PMID 16368089]
- Neurod1 acts causally upstream of or within camera-type eye development (results in development of retina layer) [genetic interaction: PMID 11861467]
- Neurod1 acts causally upstream of or within positive regulation of DNA-templated transcription [direct assay: PMID 12368292]
- Neurod1 acts causally upstream of or within positive regulation of transcription by RNA polymerase II (input Nnat) [mutant phenotype: PMID 15793245]
- Neurod1 acts causally upstream of or within dentate gyrus development [genetic interaction: PMID 10804213]
- Neurod1 acts causally upstream of or within positive regulation of transcription by RNA polymerase II [genetic interaction: PMID 15701640]
- Neurod1 acts causally upstream of or within hindbrain development (results in development of cerebellum) [mutant phenotype: PMID 16368089]
- Neurod1 acts causally upstream of or within signal transduction involved in regulation of gene expression [direct assay: PMID 18462699]
- Neurod1 acts causally upstream of or within cell fate commitment (occurs in retina layer) [genetic interaction: PMID 11861467]
- Neurod1 acts causally upstream of or within regulation of neuron differentiation [genetic interaction: PMID 22513373]
- Neurod1 acts causally upstream of or within negative regulation of receptor signaling pathway via JAK-STAT [direct assay: PMID 18848628]
- Neurod1 acts causally upstream of or within pancreatic A cell fate commitment (occurs in pancreas; results in commitment to pancreatic A cell) [genetic interaction: PMID 17988662]
- Neurod1 has protein binding; input Tcf3 [physical interaction: PMID 18388149]
- Neurod1 has protein binding; input Rbl1 [physical interaction: PMID 15701640]
- Neurod1 has protein binding; input Six1 [physical interaction: PMID 22513373]
- Neurod1 has protein binding; input Rb1 [physical interaction: PMID 15701640]
- Neurod1 has protein binding; input Eya1 [physical interaction: PMID 22513373]
- Neurod1 has sequence-specific DNA binding; input Nnat [direct assay: PMID 15793245]
- Neurod1 has sequence-specific DNA binding [direct assay: PMID 18388149]
Other statements:
- Neurod1 (located in cytoplasm (part of pituitary gland)) [direct assay: PMID 18388149]
- Neurod1 (located in intracellular anatomical structure (part of pancreas)) [direct assay: PMID 15793245]
- Neurod1 (located in intracellular anatomical structure) [direct assay: PMID 10868931]
- Neurod1 (located in nucleus (part of epithelial cell; part of rest of otocyst epithelium)) [direct assay: PMID 11891657]
- Neurod1 (located in nucleus (part of future neurohypophysis)) [direct assay: PMID 18388149]
- Neurod1 (located in nucleus) [curator inference: PMID 12368292]